MNXR115727: aspartic acid translase

Reaction: diphosphate + an L-aspartyl-[tRNAasp] + AMP = L-aspartate + ATP + tRNAasp
Not balanced or not checked.
EC numbers: 6.1.1.12 (aspartate--tRNA ligase); 6.1.1.23 (aspartate--tRNA(Asn) ligase)

The same reaction in each source database:
- MetaCyc ASPARTATE--TRNA-LIGASE-RXN: tRNAasp + L-aspartate + ATP => an L-aspartyl-[tRNAasp] + diphosphate + AMP
- ModelSEED rxn19211 (aspartic acid translase; ASPARTATE--TRNA-LIGASE-RXN.c; Aspartate--tRNA ligase; Aspartic acid translase; Aspartyl-tRNA synthetase; L-aspartate:tRNAAsp ligase (AMP-forming); aspartate-tRNA ligase; aspartyl ribonucleate synthetase; aspartyl ribonucleic synthetase; aspartyl-tRNA synthetase; aspartyl-transfer RNA synthetase; aspartyl-transfer ribonucleic acid synthetase): ATP + L-Aspartate + ASP-tRNAs = PPi + AMP + H+ + Charged-ASP-tRNAs
- ModelSEED rxn27722 (Aspartyl-tRNA synthetase; ASPARTATE--TRNA-LIGASE-RXN.m; Aspartate--tRNA ligase; Aspartic acid translase; L-aspartate:tRNAAsp ligase (AMP-forming); aspartate-tRNA ligase; aspartic acid translase; aspartyl ribonucleate synthetase; aspartyl ribonucleic synthetase; aspartyl-tRNA synthetase; aspartyl-transfer RNA synthetase; aspartyl-transfer ribonucleic acid synthetase): ATP + L-Aspartate + ASP-tRNAs = PPi + AMP + H+ + Charged-ASP-tRNAs
- ModelSEED rxn38048 (ASPARTATE--TRNA-LIGASE-RXN.d; Aspartate--tRNA ligase; Aspartic acid translase; Aspartyl-tRNA synthetase; L-aspartate:tRNAAsp ligase (AMP-forming); aspartate-tRNA ligase; aspartic acid translase; aspartyl ribonucleate synthetase; aspartyl ribonucleic synthetase; aspartyl-tRNA synthetase; aspartyl-transfer RNA synthetase; aspartyl-transfer ribonucleic acid synthetase): ATP + L-Aspartate + ASP-tRNAs = PPi + AMP + H+ + Charged-ASP-tRNAs
